Text mining of the figure suggests these Homo sapiens genes: CGAS, TBK1, TREX1, IRF3

Caption: Cytosolic DNA‐sensing immune response via cGAS/STING. A schematic of the cytosolic DNA‐sensing immune response via the cGAS/STING pathway. Upon DNA virus infection, the cytosolic DNA sensor cGAS directly recognizes viral DNA and catalyzes cGAMP, which utilizes cellular GTP/adenosine triphosphate, thereby triggering activation of the signal adaptor STING via direct interaction with cGAMP. cGAS may also recognize the transfected dsDNA or viral DNA that is produced by HIV‐1 through reverse‐transcription of viral RNA. Following the binding of cGAMP, STING is translocated from the ER to perinuclear‐Golgi and may form a signaling complex with kinase TBK1 (phosphorylation of STING at Serine[S]‐366 occurs here after translocation), thus inducing production of IRF3‐mediated type I IFNs. STING may also activate production of NF‐κB(p65)‐mediated pro‐inflammatory cytokines. cGAS may also recognize self‐DNAs, such as the released nucleosome and micronuclear DNA in the cytoplasm during DNA damage or cellular senescence, promoting STING‐dependent signal activation. Missense mutation of a number of cellular DNases may induce aberrant inflammatory responses via the cGAS/STING axis as a result of failure of self‐DNA digestion in necrotic or inappropriately apoptotic cells. P; phosphorylation
Paper: Cytosolic DNA‐sensing immune response and viral infection. Takayuki Abe, et al. Microbiol Immunol. 2019 Feb;63(2):51-64. PMC7168513, F1
Pathway figure: Cytosolic DNA‐sensing immune response via cGAS/STING
